Reaction catalysed:
- The enzyme specifically hydrolyzes (1->4)-beta-D-galactosidic linkages in type I arabinogalactans
Cofactors recorded on its proteins: Ca(2+) (3)

Swiss-Prot proteins (16 in 16 organisms):
- Aspergillus aculeatus: gal1 (P48842)
- Aspergillus fischeri (strain ATCC 1020 / DSM 3700 / CBS 544.65 / FGSC A1164 / JCM 1740 / NRRL 181 / WB 181) (Neosartorya fischeri): galA (A1D3T4)
- Aspergillus flavus (strain ATCC 200026 / FGSC A1120 / IAM 13836 / NRRL 3357 / JCM 12722 / SRRC 167): galA (B8NNI2)
- Aspergillus fumigatus (strain ATCC MYA-4609 / CBS 101355 / FGSC A1100 / Af293) (Neosartorya fumigata): galA (Q4WJ80)
- Aspergillus fumigatus (strain CBS 144.89 / FGSC A1163 / CEA10) (Neosartorya fumigata): galA (B0XPR3)
- Aspergillus nidulans (strain FGSC A4 / ATCC 38163 / CBS 112.46 / NRRL 194 / M139) (Emericella nidulans): galA (Q5B153)
- Aspergillus niger: galA (Q8X168)
- Aspergillus niger (strain ATCC MYA-4892 / CBS 513.88 / FGSC A1513): galA (A2RB93)
- Aspergillus oryzae (strain ATCC 42149 / RIB 40) (Yellow koji mold): galA (Q2UN61)
- Aspergillus terreus (strain NIH 2624 / FGSC A1156): galA (Q0CTQ7)
- Aspergillus tubingensis: galA (Q9Y7F8)
- Bacillus licheniformis (strain ATCC 14580 / DSM 13 / JCM 2505 / CCUG 7422 / NBRC 12200 / NCIMB 9375 / NCTC 10341 / NRRL NRS-1264 / Gibson 46): ganB (Q65CX5)
- Bacillus subtilis (strain 168): ganB (O07013)
- Cellvibrio japonicus (strain Ueda107) (Pseudomonas fluorescens subsp. cellulosa): ganB (P48841)
- Mycothermus thermophilus (Soft-rot fungus) (Humicola insolens): P83691
- Thermothelomyces thermophilus (Myceliophthora thermophila): P83692

This is EC 3.2.1.89, arabinogalactan endo-beta-1,4-galactanase.
Other names: arabinogalactanase; endo-1,4-beta-galactanase; galactanase
Class: Hydrolases (EC 3.-.-.-) > Glycosylases (EC 3.2.-.-) > Glycosidases, i.e. enzymes hydrolyzing O- and S-glycosyl compounds (EC 3.2.1.-)
Comments:
- This enzyme, isolated from the bacterium Bacillus subtilis, hydrolyzes the beta(1->4) bonds found in type I plant arabinogalactans, which are a component of the primary cell walls of dicots.
- The predominant product is a tetrasaccharide. cf. EC 3.2.1.181.
